A human signalling or metabolic network element (an asterisk marks a variant)

[Definition]
EREG* -> EGFR -> GRB2 -> SOS -> RAS -> RAF -> MEK -> ERK

[Steps]
1. EREG* activates EGFR.
2. EGFR activates GRB2.
3. GRB2 activates SOS (SOS1, SOS2).
4. SOS activates RAS (HRAS, KRAS, NRAS).
5. RAS activates RAF (ARAF, BRAF, RAF1).
6. RAF activates MEK (MAP2K1, MAP2K2).
7. MEK activates ERK (MAPK1, MAPK3).

[Variants]
- 2069v1 (EREG*)  EREG overexpression

[Genes]
- EREG; epiregulin (GeneID 2069)
- EGFR; epidermal growth factor receptor (GeneID 1956)
- GRB2; growth factor receptor bound protein 2 (GeneID 2885)
- SOS1; SOS Ras/Rac guanine nucleotide exchange factor 1 (GeneID 6654)
- SOS2; SOS Ras/Rho guanine nucleotide exchange factor 2 (GeneID 6655)
- HRAS; HRas proto-oncogene, GTPase (GeneID 3265)
- KRAS; KRAS proto-oncogene, GTPase (GeneID 3845)
- NRAS; NRAS proto-oncogene, GTPase (GeneID 4893)
- ARAF; A-Raf proto-oncogene, serine/threonine kinase (GeneID 369)
- BRAF; B-Raf proto-oncogene, serine/threonine kinase (GeneID 673)
- RAF1; Raf-1 proto-oncogene, serine/threonine kinase (GeneID 5894)
- MAP2K1; mitogen-activated protein kinase kinase 1 (GeneID 5604)
- MAP2K2; mitogen-activated protein kinase kinase 2 (GeneID 5605)
- MAPK1; mitogen-activated protein kinase 1 (GeneID 5594)
- MAPK3; mitogen-activated protein kinase 3 (GeneID 5595)

The network described above: EREG-overexpression to RAS-ERK signaling pathway
KEGG network element N00278, Homo sapiens
Type: Variant

[Network maps]
- Colorectal cancer (nt06260)
- ERK signaling (cancer) (nt06210)

[Pathways]
- Colorectal cancer (hsa05210)

[Diseases]
- Colorectal cancer (H00020)

[References]
- Dasari A and Messersmith WA. New strategies in colorectal cancer: biomarkers of response to epidermal growth factor receptor monoclonal antibodies and potential therapeutic targets in phosphoinositide 3-kinase and mitogen-activated protein kinase pathways. Clin Cancer Res 16:3811-8 (2010) doi:10.1158/1078-0432.CCR-09-2283
- Hutchinson RA et al. Epidermal growth factor receptor immunohistochemistry: new opportunities in metastatic colorectal cancer. J Transl Med 13:217 (2015) doi:10.1186/s12967-015-0531-z
- Yarom N and Jonker DJ. The role of the epidermal growth factor receptor in the mechanism and treatment of colorectal cancer. Discov Med 11:95-105 (2011)
